Reaction: NADP(+) + 14-methyl-3-hydroxy-pentadecanoyl-ACP = NADPH + 14-methyl-3-oxo-pentadecanoyl-ACP
Not balanced or not checked.
Compounds:
- NADP(+) (MNXM5; chebi:58349), C21H25N7O17P3, charge -3, SMILES NC(=O)C1=CC=C[N+]([C@@H]2O[C@H](COP(=O)([O-])OP(=O)([O-])OC[C@H]3O[C@@H](N4C=NC5=C4N=CN=C5N)[C@H](OP(=O)([O-])[O-])[C@@H]3O)[C@@H](O)[C@H]2O)=C1
- 14-methyl-3-hydroxy-pentadecanoyl-ACP (MNXM9699; seedM:cpd11567)
- NADPH (MNXM738702; chebi:57783), C21H26N7O17P3, charge -4, SMILES NC(=O)C1=CN([C@@H]2O[C@H](COP(=O)([O-])OP(=O)([O-])OC[C@H]3O[C@@H](N4C=NC5=C4N=CN=C5N)[C@H](OP(=O)([O-])[O-])[C@@H]3O)[C@@H](O)[C@H]2O)C=CC1
- 14-methyl-3-oxo-pentadecanoyl-ACP (MNXM9701; seedM:cpd11566)

The same reaction in each source database:
- ModelSEED: NADPH + H+ + 14-methyl-3-oxo-pentadecanoyl-ACP = NADP + 14-methyl-3-hydroxy-pentadecanoyl-ACP

Names: 14-methyl-3-oxo-pentadecanoyl-ACP:NADP+ oxidoreductase
EC numbers: 1.1.1.0
Source identifiers: ModelSEED rxn05430
MetaNetX MNXR134927
